Lipoprotein biosynthesis (signal peptide cleavage) in Histophilus somni (strain 2336) (Haemophilus somnus)

Class: Protein modification

Member: Lipoprotein signal peptidase, gene lspA (HSM_0051), UniProt B0UV09, EC 3.4.23.36
  Release of signal peptides from bacterial membrane prolipoproteins. Hydrolyzes -Xaa-Yaa-Zaa-|-(S,diacylglyceryl)Cys-, in which Xaa is hydrophobic (preferably Leu), and Yaa (Ala or Ser) and Zaa (Gly or Ala) have small, neutral side chains.
  Location: Cell inner membrane; Multi-pass membrane protein
  Evidence for the pathway: by sequence model
